Organism: Escherichia coli SE15
Category: Metabolite Pathway / Metabolic

Summary
The metabolism of L-arginine starts with the acetylation of L-glutamic acid resulting in a N-acetylglutamic acid while releasing a coenzyme A and a hydrogen ion. N-acetylglutamic acid is then phosphorylated via an ATP driven acetylglutamate kinase which yields a N-acetyl-L-glutamyl 5-phosphate. This compound undergoes a NDPH dependent reduction resulting in N-acetyl-L-glutamate 5-semialdehyde, which then reacts with L-glutamic acid through a acetylornithine aminotransferase / N-succinyldiaminopimelate aminotransferase to produce an N-acetylornithine. Next N-acetylornithine is deacetylated through a acetylornithine deacetylase yielding an ornithine. L-glutamine is used to synthesize carbamoyl phosphate through the interaction of L-glutamine, water, ATP, and hydrogen carbonate. This reaction yields ADP, L-glutamic acid, phosphate, and hydrogen ion. Carbamoyl phosphate and ornithine are used to catalyze the production of citrulline through an ornithine carbamoyltransferase. Citrulline reacts with L-aspartic acid through an ATP dependent enzyme, argininosuccinate synthase to produce pyrophosphate, AMP and argininosuccinic acid. Argininosussinic acid is then lyase to produce L-arginine and fumaric acid. L-arginine can be metabolized into succinic acid by two different sets of reactions: 1. Arginine reacts with succinyl-CoA through a arginine N-succinyltransferase resulting in N2-succinyl-L-arginine while releasing CoA and Hydrogen Ion. N2-succinyl-L-arginine is then dihydrolase to produce a N2-succinyl-L-ornithine through a N-succinylarginine dihydrolase which in turn reacts with oxoglutaric acid through succinylornithine transaminase resulting in L-glutamic acid and N2-succinyl-L-glutamic acid 5-semialdehyde. Next N2-succinyl-L-glutamic acid 5-semialdehyde reacts with a NAD dependent dehydrogenase resulting in N2-succinylglutamate and releases NADH and hydrogen ion. Finally, N2-succinylglutamate reacts with water through a succinylglutamate desuccinylase resulting in L-glutamic acid and a succinic acid. The succinic acid is then incorporated in the TCA cycle 2. Argine reacts with carbon dioxide and a hydrogen ion through a biodegradative arginine decarboxylase, resulting in Agmatine. Agmatine is transformed into putrescine by reacting with water and an agmatinase, and releasing urea. Putrescine can be metabolized by reaction with either l-glutamic acid or oxoglutaric acid. If putrescine reacts with L-glutamic acid, it reacts through an ATP mediated gamma-glutamylputrescine producing a hydrogen ion, ADP, phosphate and gamma-glutamyl-L-putrescine. Gamma-glutamyl-L-putrescine is reduced via interactions with oxygen, water and a gamma-glutamylputrescine oxidoreductase resulting in ammonium, hydrogen peroxide and 4-gamma-glutamylamino butanal. Dehydrogenated through a NADP mediated reaction lead by gamma-glutamyl-gamma-aminobutaryaldehyde dehydrogenase, 4-gamma-glutamylamino butanal is converted into hydrogen ions, NADPH and 4-glutamylamino butanoate. In turn, the latter compound reacts with water through a gamma-glutamyl-gamma-aminobutyrate hydrolase resulting in L-glutamic acid and Gamma aminobutyric acid. On the other hand, if putrescine reacts with oxoglutaric acid through a putrescine aminotransferase, it results in L-glutamic acid, and a 4-aminobutyraldehyde, which continues and reacts with water through a NAD dependent gamma aminobutyraldehyde dehydrogenase resulting in hydrogen ion, NADH and gamma-aminobutyric acid. Gamma Aaminobutyric acid reacts with oxoglutaric acid through 4-aminobutyrate aminotransferase resulting in L-glutamic acid and succinic acid semialdehyde. Succinic acid semialdehyde then reacts with either NADP or NAD to produce succinic acid through succinate-semialdehyde dehydrogenase or aldehyde dehydrogenase-like protein yneI respectively. Succinic acid can then be integrated in the TCA cycle.

Compounds and other labels in the diagram
4-(Glutamylamino) butanoate; 4-(γ-glutamylamino)butanal; 4-Aminobutyraldehyde; Acetic acid; Acetyl-CoA; Adenosine diphosphate; Adenosine monophosphate; Adenosine triphosphate; Agmatine; Ammonium; Argininosuccinic acid; Carbamoyl phosphate; Carbon dioxide; Citrulline; Coenzyme A; D-Glutamine; Fumaric acid; Hydrogen carbonate; Hydrogen Ion; Hydrogen peroxide; L-Arginine; L-Aspartic acid; L-Glutamic acid; L-Glutamine; N-Acetyl-L-glutamate 5-semialdehyde; N-Acetyl-L-glutamic acid; N-Acetyl-L-glutamyl 5-phosphate; N-Acetylornithine;  N2-succinyl-L-arginine; N2-Succinyl-L-glutamic acid 5-semialdehyde; N2-Succinyl-L-ornithine;  N2-succinylglutamate; NAD; NADH; NADP; NADPH; Ornithine; Oxoglutaric acid; Oxygen; Phosphate; Putrescine; Pyrophosphate; Succinic acid; Succinic acid semialdehyde; Succinyl-CoA; Water; γ-Aminobutyric acid; γ-glutamyl-L-putrescine

References
PMID 2851495, PMID 8265357, PMID 9278503, PMID 2199330, PMID 16738553, PMID 6308632, PMID 6377309, PMID 1630901, PMID 6330744

Pathway: Arginine Metabolism (SMP0507371)